# Verrucarin A
KEGG compound C09746
Also called: Muconomycin A

## Properties
Formula: C27H34O9
Exact mass: 502.2203
Mol weight: 502.55

## Cross-references
CAS: 3148-09-2
PubChem: 11934
KNApSAcK: C00003200
PDB-CCD: 3L2[PDBj]
NIKKAJI: J61.574I
